# dihydropteridine reductase
KEGG ortholog K00357
Symbol: QDPR
EC: 1.5.1.34

## Reactions catalysed
Dihydrobiopterin + NADH + H+ <=> Tetrahydrobiopterin + NAD+ (R01793)
Dihydrobiopterin + NADPH + H+ <=> Tetrahydrobiopterin + NADP+ (R01794)

## Pathways
Folate biosynthesis (map00790)
Metabolic pathways (map01100)
map04900 (map04900)

## Diseases
Phenylketonuria (H00167)

## Functional classification
Enzymes > 1. Oxidoreductases > 1.5  Acting on the CH-NH group of donors > 1.5.1  With NAD+ or NADP+ as acceptor > 1.5.1.34  6,7-dihydropteridine reductase

## Genes in model organisms
Homo sapiens (human): QDPR
Mus musculus (house mouse): Qdpr
Drosophila melanogaster (fruit fly): Dhpr
Caenorhabditis elegans (nematode): qdpr-1
Rattus norvegicus (rat): Qdpr
Danio rerio (zebrafish): qdprb.4, qdpra, qdprb.1

## Cross-references
GO: 0004155

## References
Lockyer J et al. Structure and expression of human dihydropteridine reductase. Proc Natl Acad Sci U S A 84:3329-33 (1987) PMID:3033643
